Rho GTPases
Signalling relations curated in SPIKE. Organism: Homo sapiens.

- Family with members: RHOA, RAC3, RAC2, CDC42, RAC1, RHOD, RHOU, RHOV, RHOC, RHOJ, RHOT2, RHOB, RND2, RHOG, RND1, RND3, RHOQ, RHOF
- Upstream: RhoGEFs activates (+) Rho GTPases [Aittaleb 2010, PMID 19880753] [Lambert 2002, PMID 12134164]
- Upstream: RhoGAPs inhibits (-) Rho GTPases [Southgate 2011, PMID 21565291] [Nahm 2011, PMID 22110359]
- Downstream: Rho GTPases activates (+) PAK by physical interaction [Knaus 1998, PMID 9705280]